# References for The Calix(4)pyrrole Derivative (C4P) Family (TC 2.B.19)

Costa, P.J., I. Marques, and V. Félix. (2014). Interaction of a calix[4]arene derivative with a DOPC bilayer: biomolecular simulations towards chloride transport. Biochim. Biophys. Acta. 1838: 890-901.
Davis, J.T., P.A. Gale, and R. Quesada. (2020). Advances in anion transport and supramolecular medicinal chemistry. Chem Soc Rev. [Epub: Ahead of Print]
Gale, P.A. (2011). From anion receptors to transporters. Acc Chem Res 44: 216-226.
Gale, P.A., J.T. Davis, and R. Quesada. (2017). Anion transport and supramolecular medicinal chemistry. Chem Soc Rev 46: 2497-2519.
Grauwels, G., H. Valkenier, A.P. Davis, I. Jabin, and K. Bartik. (2019). Repositioning Chloride Transmembrane Transporters: Transport of Organic Ion Pairs. Angew Chem Int Ed Engl 58: 6921-6925.
Martínez-Crespo, L., J.L. Sun-Wang, P. Ferreira, C.F.M. Mirabella, G. Aragay, and P. Ballester. (2019). Influence of the Insertion Method of Aryl-Extended Calix[4]pyrroles into Liposomal Membranes on Their Properties as Anion Carriers. Chemistry 25: 4775-4781.
Shatursky, O.Y., N.V. Krisanova, N. Pozdnyakova, A.O. Pastukhov, M. Dudarenko, L. Kalynovska, A.A. Shkrabak, T.O. Veklich, A.I. Selikhova, S.O. Cherenok, T.A. Borisova, V.I. Kalchenko, and S.O. Kosterin. (2024). Substitution of bridge carbons for sulphur in calix[4]arene-bis-α-hydroxymethylphosphonic acid transformed mobile carrier into ionic channel accompanied with evoked muscle contraction and impaired neurotransmission powered by membrane action of resulting thiocalix[4]arene-bis-α-hydroxymethylphosphonic acid. Toxicol In Vitro 98: 105815.
Vargas Jentzsch, A. and S. Matile. (2013). Transmembrane halogen-bonding cascades. J. Am. Chem. Soc. 135: 5302-5303.